MNXR103787: Peroxidase

Reaction: dopamine (MNXM205) + H2O2 (MNXM732620) = dopamine quinone (MNXM5727) + 2 H2O (WATER)
Mass and charge balanced.
Compounds:
- dopamine (MNXM205; chebi:59905), C8H12NO2, charge 1, SMILES [NH3+]CCC1=CC=C(O)C(O)=C1
- H2O2 (MNXM732620; chebi:16240), H2O2, charge 0, SMILES [H]OO[H]
- dopamine quinone (MNXM5727; chebi:167191), C8H10NO2, charge 1, SMILES [NH3+]CCC1=CC(=O)C(=O)C=C1
- H2O (WATER; mnx:WATER), H2O, charge 0, SMILES [H]O[H]

The same reaction in each source database:
- BiGG RE3095C (Peroxidase): 2 H2O H2O + Dopamine o-quinone = Hydrogen peroxide + Dopamine
- BiGG RE3095L (RE3095): 2 H2O H2O + Dopamine o-quinone = Hydrogen peroxide + Dopamine
- BiGG RE3095X (RE3095): 2 H2O H2O + Dopamine o-quinone = Hydrogen peroxide + Dopamine
- VMH RE3095C: Hydrogen peroxide + Dopamine => 2 Water + dopamine o-quinone
- VMH RE3095L: Hydrogen peroxide + Dopamine => 2 Water + dopamine o-quinone
- VMH RE3095X: Hydrogen peroxide + Dopamine => 2 Water + dopamine o-quinone
